RHEA:31031: abscisate beta-glucosyltransferase

Enzyme classification: EC 2.4.1.263, abscisate beta-glucosyltransferase
Equation: 2-cis-(+)-abscisate + UDP-alpha-D-glucose = beta-D-glucopyranosyl cis-(+)-abscisate + UDP
Participants:
- 2-cis-(+)-abscisate [(+)-abscisate]: CHEBI:37569; formula C15H19O4, charge -1; SMILES CC1=CC(=O)CC(C)(C)[C@@]1(O)/C=C/C(C)=C\C(=O)[O-]
- UDP-alpha-D-glucose [UDP-α-D-glucose(2−)]: CHEBI:58885; formula C15H22N2O17P2, charge -2; SMILES O=c1ccn([C@@H]2O[C@H](COP(=O)([O-])OP(=O)([O-])O[C@H]3O[C@H](CO)[C@@H](O)[C@H](O)[C@H]3O)[C@@H](O)[C@H]2O)c(=O)[nH]1
- beta-D-glucopyranosyl cis-(+)-abscisate [(+)-abscisic acid β-D-glucopyranosyl ester]: CHEBI:22151; formula C21H30O9, charge 0; SMILES CC1=CC(=O)CC(C)(C)[C@@]1(O)/C=C/C(C)=C\C(=O)O[C@@H]1O[C@H](CO)[C@@H](O)[C@H](O)[C@H]1O
- UDP [UDP(3−)]: CHEBI:58223; formula C9H11N2O12P2, charge -3; SMILES O=c1ccn([C@@H]2O[C@H](COP(=O)([O-])OP(=O)([O-])[O-])[C@@H](O)[C@H]2O)c(=O)[nH]1
Reaction SMILES (left to right): CC1=CC(=O)CC(C)(C)[C@@]1(O)/C=C/C(C)=C\C(=O)[O-].O=C1C=CN([C@@H]2O[C@H](COP(=O)([O-])OP(=O)([O-])O[C@H]3O[C@H](CO)[C@@H](O)[C@H](O)[C@H]3O)[C@@H](O)[C@H]2O)C(=O)N1>>CC1=CC(=O)CC(C)(C)[C@@]1(O)/C=C/C(C)=C\C(=O)O[C@@H]1O[C@H](CO)[C@@H](O)[C@H](O)[C@H]1O.O=C1C=CN([C@@H]2O[C@H](COP(=O)([O-])OP(=O)([O-])[O-])[C@@H](O)[C@H]2O)C(=O)N1
Status: approved, chemically balanced.
Gene Ontology function: GO:0010294 abscisic acid glucosyltransferase activity
Cross-references: MetaCyc RXN-8155; KEGG R07575

Enzymes curated in Swiss-Prot (3 proteins, 2 organisms):
- Phaseolus angularis (Azuki bean) (Vigna angularis): AOG, Abscisate beta-glucosyltransferase (Q8W3P8; experimental; PMID:12114582)
- Solanum lycopersicum (Tomato) (Lycopersicon esculentum): UGT75C1, UDP-glycosyltransferase 75C1 (K4CWS6; experimental; PMID:28482127); UGT76E1, UDP-glycosyltransferase 76E1 (K4D3V7; experimental; PMID:28482127)

Literature: PMID:12114582
